lactose degradation III

Organism: Mus musculus
Source: MouseCyc (gene list; steps from MetaCyc)

Identifier: BGALACT-PWY
Synonyms: lactose degradation 3
Pathway class: Lactose Degradation
Linked pathways: β-D-galactopyranose -> D-galactose degradation I (Leloir pathway)
Expected taxonomic range: Bacteria

Reactions in order:
1. lactose + H2O => β-D-galactopyranose + D-glucopyranose (EC 3.2.1.108; BETAGALACTOSID-RXN; location: periplasm (sensu Gram-negative Bacteria), cytosol)

Genes (6): Glb1, Glb1l2, Lct, Glb1l3, Gm1110, Bgb
